Regulon: Lysine regulon
Organism: Photobacterium profundum SS9
Source: RegPrecise 3
Regulator type: RNA regulatory element
Size: 3 genes in 3 operons
Method: comparative genomics reconstruction; positions are relative to the first gene's start codon
Biological process: Lysine biosynthesis
Effector: Lysine
Regulator family: RF00168
Regulog: Lysine - Vibrionales

Regulated operons:
- lysW2. Element: TAATCAGTAGAGGTG... at -254 (score 117.6). Genes: lysW2 (PBPRA2736): Predicted lysine transporter, NhaC family.
- lysC. Element: AAAACGGAAGAGGAG... at -299 (score 77.7). Genes: lysC (PBPRA3293): Aspartokinase (EC 2.7.2.4).
- lysW. Element: CTAAGGGTAGAGGCG... at -377 (score 135.3). Genes: lysW (PBPRA1083): Predicted lysine transporter, NhaC family.
